Curated chemical-gene interactions, Comparative Toxicogenomics Database
Organism: Homo sapiens

The compound results in decreased activity of protein:
- CASP3 (PMID 9441900)

The compound results in increased metabolism of protein:
- CASP3 (PMID 9441900)

Interactions in context:
- Dithiothreitol promotes the reaction [the compound results in increased metabolism of CASP3 protein] (PMID 9441900)

Compound: 1-(N-(3-ammoniopropyl)-N-(n-propyl)amino)diazen-1-ium-1,2-diolate (MeSH C111679)
